EC 3.4.22.57: caspase-4 (BRENDA)
Reaction: strict requirement for Asp at the P1 position. It has a preferred cleavage sequence of Tyr-Val-Ala-Asp-/- but also cleaves at Asp-Glu-Val-Asp-/-
Class: Hydrolases > Acting on peptide bonds (peptidases) > Cysteine endopeptidases
Synonyms: C14.007, Cas4, CASP-4, CASP4, caspase 4, caspase-4, ICE(rel)-II, ICH-2 protease, ICH-3 protease, ICH3 protease, TX, TX protease

Garcia-Calvo, M.; Peterson, E.P.; Leiting, B.; Ruel, R.; Nicholson, D.W.; Thornberry, N.A. Inhibition of human caspases by peptide-based and macromolecular inhibitors (1998), J. Biol. Chem., 273, 32608-32613.
Organisms: Homo sapiens
Inhibitors (-): acetyl-AEVD-aldehyde; acetyl-DEVD-aldehyde; acetyl-IETD-aldehyde; acetyl-WEHD-aldehyde; acetyl-YVAD-aldehyde; benzyloxycarbonyl-VAD-fluoromethylketone
Ki: 0.0000011 mM for cowpox serpin CrmA (pH 7.5, 25°C); 0.000097 mM for acetyl-WEHD-aldehyde (pH 7.5, 25°C); 0.000132 mM for acetyl-DEVD-aldehyde (pH 7.5, 25°C); 0.000362 mM for acetyl-YVAD-aldehyde (pH 7.5, 25°C); 0.000375 mM for acetyl-AEVD-aldehyde (pH 7.5, 25°C); 0.0004 mM for acetyl-IETD-aldehyde (pH 7.5, 25°C)
Cloning: expression in Escherichia coli

Garcia-Calvo, M.; Peterson, E.P.; Rasper, D.M.; Vaillancourt, J.P.; Zamboni, R.; Nicholson, D.W.; Thornberry, N.A. Purification and catalytic properties of human caspase family members (1999), Cell Death Differ., 6, 362-369.
Organisms: Homo sapiens
Substrates and products: acetyl-WEHD-7-amido-4-methylcoumarin + H2O -> acetyl-WEHD + 7-amino-4-methylcoumarin (WEHD is the optimal tetrapeptide recognition motif)
KM: 0.031 mM for acetyl-WEHD-7-amido-4-methylcoumarin (pH 7.0); 0.079 mM for acetyl-WEHD-7-amido-4-methylcoumarin (pH 7.5)
kcat: 1.2 s-1 for acetyl-WEHD 7-amido-4-methylcoumarin (at pH 7.0 and pH 7.5)
pH optimum: 7 (reaction with acetyl-WEHD-7-amido-4-methylcoumarin)

Chang, H.Y.; Yang, X. Proteases from cell suicide: functions and regulation of caspases (2000), Microbiol. Mol. Biol. Rev., 64, 821-846.
Organisms: Homo sapiens
Natural substrates and products: the enzyme is involved in cytokine activation
Substrates and products: the preferred cleavage sequence is WEHD-/- or LEHD-/-

Thornberry, N.A.; Rano, T.A.; Peterson, E.P.; et al. A combinatorial approach defines specificities of members of the caspase family and granzyme B. Functional relationships established for key mediators of apoptosis (1997), J. Biol. Chem., 272, 17907-17911.
Organisms: Homo sapiens
Substrates and products: the preferred cleavage sequence is WEHD-/- or LEHD-/-
Post-translational modification: proteolytic modification (the activation site of caspase is WVRD-/-)

van de Craen, M.; Vandenabeele, P.; Declercq, W.; van den Brande, I.; van Loo, G.; Molemans, F.; Schotte, P.; van Criekinge, W.; Beyaert, R.; Fiers, W. Characterization of seven murine caspase family members (1997), FEBS Lett., 403, 61-69.
Organisms: Mus musculus
Protein: Casp4 (P70343)
Source tissue: heart; kidney (low activity); liver (low activity); lung; no activity detected in brain; skeletal muscle (low activity); spleen; testis (low activity)

Talanian, R.V.; Quinlan, C.; Trautz, S.; Hackett, M.C.; Mankovich, J.A.; Banach, D.; Ghayur, T.; Brady, K.D.; Wong, W.W. Substrate specificities of caspase family proteases (1997), J. Biol. Chem., 272, 9677-9682.
Organisms: Homo sapiens
Substrates and products: acetyl-DEVD-4-nitroanilide + H2O -> acetyl-DEVD + 4-nitroaniline; acetyl-DQMD-4-nitroanilide + H2O -> acetyl-DQMD + 4-nitroaniline; acetyl-LEVD-4-nitroanilide + H2O -> acetyl-LEVD + 4-nitroaniline; acetyl-LEVDGW-amide + H2O -> ? (preferred peptide substrate); acetyl-VEID-4-nitroanilide + H2O -> acetyl-VEID + 4-nitroaniline; acetyl-VQVD-4-nitroanilide + H2O -> acetyl-VQVD + 4-nitroaniline; acetyl-YEVD-4-nitroanilide + H2O -> acetyl-YEVD + 4-nitroaniline; acetyl-YVAD-4-nitroanilide + H2O -> acetyl-YVAD + 4-nitroaniline
KM: 0.031 mM for acetyl-YEVD-4-nitroanilide (pH 7.5, 30°C); 0.032 mM for acetyl-DEVD-4-nitroanilide (pH 7.5, 30°C); 0.044 mM for acetyl-LEVD-4-nitroanilide (pH 7.5, 30°C); 0.205 mM for acetyl-VEID-4-nitroanilide (pH 7.5, 30°C); 0.35 mM for acetyl-DQMD-4-nitroanilide (pH 7.5, 30°C); 0.43 mM for acetyl-LEVDGW-amide (pH 7.5, 30°C); 0.72 mM for acetyl-VQVD-4-nitroanilide (pH 7.5, 30°C); 0.874 mM for acetyl-YVAD-4-nitroanilide (pH 7.5, 30°C)

Margolin, N.; Raybuck, S.A.; Wilson, K.P.; Chen, W.; Fox, T.; Gu, Y.; Livingston, D.J. Substrate and inhibitor specificity of interleukin-1beta-converting enzyme and related caspases (1997), J. Biol. Chem., 272, 7223-7228.
Organisms: Homo sapiens
Substrates and products: acetyl-YVAD-amido-4-methylcoumarin + H2O -> acetyl-YVAD + amino-4-methylcoumarin; poly(ADP-ribose)polymerase + H2O -> ?; pro-interleukin-1beta + H2O -> ?; succinyl-YVAD-4-nitroanilide + H2O -> succinyl-YVAD + 4-nitroaniline
KM: 0.035 mM for acetyl-YVAD-amido-4-methylcoumarin (pH 7.5); 0.048 mM for succinyl-YVAD-4-nitroanilide (pH 7.5)
kcat: 0.5 s-1 for acetyl-YVAD-amido-4-methylcoumarin (pH 7.5); 1.1 s-1 for succinyl-YVAD-4-nitroanilide (pH 7.5)

Wang, S.; Miura, M.; Jung, Y.K.; Zhu, H.; Gagliardini, V.; Shi, L.; Greenberg, A.H.; Yuan, J. Identification and characterization of Ich-3, a member of the interleukin-1beta converting enzyme (ICE)/Ced-3 family and an upstream regulator of ICE (1996), J. Biol. Chem., 271, 20580-20587.
Organisms: Mus musculus, Mus musculus C57BL/6 X CBA
Protein: Casp4 (P70343) [Mus musculus, Mus musculus C57BL/6 X CBA]

Munday N.A.; Vaillancourt J.P.; Ali A.; Casano F.J.; Miller D.K.; Molineaux S.M.; Yamin T.T.; Yu V.L.; Nicholson D.W. Molecular cloning and pro-apoptotic activity of ICErelII and ICErelIII, members of the ICE/CED-3 family of cysteine proteases (1995), J. Biol. Chem., 270, 15870-15876.
Organisms: Homo sapiens
Protein: CASP4 (P49662)
Natural substrates and products: the enzyme is capable of inducing apoptosis in transfected cells such as fibroblasts and may play a role in apoptotic cell death
Source tissue: kidney; liver; lung; no activity detected in brain; pancreas; placenta; skeletal muscle; THP-1 cell
Post-translational modification: proteolytic modification (synthesized as larger proenzyme which is proteolytically processed to form heterodimeric active enzyme)
Cloning: expression in Escherichia coli; full-length clones are originally transfected into various host cells, including COS-M6, RAT-1 and HeLa

Kamada, S.; Funahashi, Y.; Tsujimoto, Y. Caspase-4 and caspase-5, members of the ICE/CED-3 family of cysteine proteases, are CrmA-inhibitable proteases (1997), Cell Death Differ., 4, 473-478.
Organisms: Homo sapiens
Natural substrates and products: overexpression of the enzyme induces apoptosis
Substrates and products: cowpox serpin CrmA + H2O -> ?; the enzyme cleaves the substrates in the order of increasing efficiency: p35, pro-caspase-3, CrmA; p35 + H2O -> ?; pro-caspase-3 + H2O -> p12 + pro-p17
Inhibitors (-): cowpox serpin CrmA (inhibits cleavage of pro-caspase-3); not inhibited by the caspase-1-specific inhibitor acetyl-YVAD-aldehyde
Purification: recombinant His6-tagged enzyme

Fassy, F.; Krebs, O.; Rey, H.; Komara, B.; Gillard, C.; Capdevila, C.; Yea, C.; Faucheu, C.; Blanchet, A.M.; Miossec, C.; Diu-Hercend, A. Enzymic activity of two caspases related to interleukin-1beta-converting enzyme (1998), Eur. J. Biochem., 253, 76-83.
Organisms: Homo sapiens
Natural substrates and products: the production of the enzyme induces activation of CPP32 like caspase
Substrates and products: pro-interleukin-1beta + H2O -> ? (less efficient cleavage than with EC 3.4.22.36, caspase-1. The enzyme cleaves between YVHD116 and A117 to generate the 17500 Da mature active interleukin-1beta. An additional cleavage site between FEAD27 and G28 generates a 28000 Da intermediate form); succinyl-YVAD-4-nitroanilide + H2O -> succinyl-YVAD + 4-nitroaniline; succinyl-YVAD-amido-4-methylcoumarin + H2O -> succinyl-YVAD + amino-4-methylcoumarin
Inhibitors (-): acetyl-DEVD-aldehyde; acetyl-YVAD-aldehyde; cowpox serpin CrmA; N-tert-butyloxycarbonyl-AEVD-aldehyde; N-tert-butyloxycarbonyl-IETD-aldehyde
Ki: 0.00002 mM for acetyl-YVAD-aldehyde (pH 7.5, 37°C); 0.00015 mM for acetyl-DEVD-aldehyde (pH 7.5, 37°C)
KM: 0.09 mM for succinyl-YVAD-4-nitroanilide (pH 7.5, 37°C); 0.09 mM for succinyl-YVAD-7-amido-4-methylcoumarin (pH 7.5, 37°C)
kcat: 0.4 s-1 for succinyl-YVAD-amido-4-methylcoumarin (pH 7.5, 37°C); 1.07 s-1 for succinyl-YVAD-4-nitroanilide (pH 7.5, 37°C)
Post-translational modification: proteolytic modification (expression in baculovirus-infected insect cells as 30000 Da proteins lacking the propeptide. Automaturation into p20 and p10 subunits occurs within the cells)
Subunits: expression in baculovirus-infected insect cells as 30000 Da proteins lacking the propeptide. Automaturation into p20 and p10 subunits occurs within the cells
Cloning: expression in baculovirus-infected insect cells as 30000 Da proteins lacking the propeptide. Automaturation into p20 and p10 subunits occurs within the cells
Purification: recombinant T7-tagged enzyme

Faucheu, C.; Diu, A.; Chan, A.W.E.; Blanchet, A.M.; Miossec, C.; Herve, F.; Collard-Dutilleul, V.; Gu, Y.; Aldape, R.A.; Lippke, J.A.; Rocher, C.; Su, M.S.S.; Livingston, D.J.; Hercend, T.; Lalanne, J.L. A novel human protease similar to the interleukin-1 beta converting enzyme induces apoptosis in transfected cells (1995), EMBO J., 14, 1914-1922.
Organisms: Homo sapiens
Protein: CASP4 (P49662)
Source tissue: placenta

Kamens, J.; Paskind, M.; Hugunin, M.; Talanian, R.V.; Allen, H.; Banach, D.; Bump, N.J.; Hackett, M.C.; Johnston, C.G.; Li, P.; Mankovich, J.A.; Terranova, M.; Ghayur, T. Identification and characterization of ICH-2, a novel member of the interleukin-1 beta-converting enzyme family of cysteine proteases (1995), J. Biol. Chem., 270, 15250-15256.
Organisms: Homo sapiens
Protein: CASP4 (P49662)
Natural substrates and products: overexpression of ICH-2 in insect cell induces apoptosis
Substrates and products: acetyl-Tyr-Val-Ala-Asp-4-nitroanilide + H2O -> acetyl-Tyr-Val-Ala-Asp + 4-nitroaniline; pro-interleukin-1beta + H2O -> ? (product: generation of a small amount of mature interleukin-1beta after 120 min); succinyl-YVAD-4-nitroanilide + H2O -> succinyl-YVAD + 4-nitroaniline
Inhibitors (-): acetyl-YVD-aldehyde (IC50: 748 nM); iodoacetamide; iodoacetic acid; no inhibition by E64
IC50: 0.000748 mM for acetyl-YVD-aldehyde (IC50: 748 nM)
KM: 0.681 mM for acetyl-Tyr-Val-Ala-Asp-4-nitroanilide (pH 7.0, 30°C)
Source tissue: colon; heart; kidney; liver; lung; no activity detected in brain; ovary; pancreas; placenta; prostate; skeletal muscle; small intestine; spleen; testis; thymus
Subunits: purified N-His IVH-2 migrates on an SDS-PAGE as two bands with approximately molecular masses of 20000 Da and 10000 Da
Cloning: expression in Escherichia coli

Wang, X.; Narayanan, M.; Bruey, J.M.; Rigamonti, D.; Cattaneo, E.; Reed, J.C.; Friedlander, R.M. Protective role of Cop in Rip2/caspase-1/caspase-4-mediated HeLa cell death (2006), Biochim. Biophys. Acta, 1762, 742-754.
Organisms: Homo sapiens
Natural substrates and products: protective role of CARD only protein in Rip2/caspase-1/caspase-4-mediated HeLa cell death. CARD only protein binds and inhibits caspase-4 activation
Source tissue: HeLa cell

Hitomi, J.; Katayama, T.; Eguchi, Y.; Kudo, T.; Taniguchi, M.; Koyama, Y.; Manabe, T.; Yamagishi, S.; Bando, Y.; Imaizumi, K.; Tsujimoto, Y.; Tohyama, M. Involvement of caspase-4 in endoplasmic reticulum stress-induced apoptosis and Abeta-induced cell death (2004), J. Cell Biol., 165, 347-356.
Organisms: Homo sapiens
Natural substrates and products: caspase-4 can function as an ER-stress-specific caspase in humans, and may be involved in pathogenesis of Alzheimer's disease
Localisation: endoplasmic reticulum membrane
Source tissue: HeLa cell; SK-N-SH cell (neuroblastoma cell)
Post-translational modification: proteolytic modification (cleavage of pro-caspase-4 when cells are treated with stress-inducing reagents)

Mulugeta, S.; Maguire, J.A.; Newitt, J.L.; Russo, S.J.; Kotorashvili, A.; Beers, M.F. Misfolded BRICHOS SP-C mutant proteins induce apoptosis via caspase-4- and cytochrome c-related mechanisms (2007), Am. J. Physiol. Lung Cell Mol. Physiol., 293, L720-L729.
Organisms: Homo sapiens
Natural substrates and products: misfolded BRICHOS SP-C mutant proteins induce apoptosis via caspase-4- and cytochrome c-related mechanisms
Source tissue: A-549 cell; HEK-293 cell

Lakshmanan, U.; Porter, A.G. Caspase-4 interacts with TNF receptor-associated factor 6 and mediates lipopolysaccharide-induced NF-kappaB-dependent production of IL-8 and CC chemokine ligand 4 (macrophage-inflammatory protein-1) (2007), J. Immunol., 179, 8480-8490.
Organisms: Homo sapiens
Protein: CASP4 (P49662) (TRAF6-caspase-4 interaction, triggered by LPS, leads to NFkappaB-dependent transcriptional up-regulation and secretion of important cytokines and chemokines in innate immune signaling in human monocytic cells)

Yukioka, F.; Matsuzaki, S.; Kawamoto, K.; Koyama, Y.; Hitomi, J.; Katayama, T.; Tohyama, M. Presenilin-1 mutation activates the signaling pathway of caspase-4 in endoplasmic reticulum stress-induced apoptosis (2008), Neurochem. Int., 52, 683-687.
Organisms: Homo sapiens
Natural substrates and products: familial Alzheimer's disease-linked presenilin-1 mutation accelerates the cleavage of caspase-4 under the endoplasmic reticulum stress and results in the activation of caspase-9 and caspase-3, apoptosis signal, without releasing cytochrome-c

Yi, J.Y.; Hirabayashi, Y.; Choi, Y.K.; Kodama, Y.; Kanno, J.; Han, J.H.; Inoue, T.; Yoon, B.I. Benzene activates caspase-4 and -12 at the transcription level, without an association with apoptosis, in mouse bone marrow cells lacking the p53 gene (2009), Arch. Toxicol., 83, 795-803.
Organisms: Mus musculus
Protein: C57BL, wild type and p53KO mice
Activators (+): benzene, increase of caspase-4 expression after 12 days of oral benzene treatment to p53KO mice
Source tissue: bone marrow; peripheral blood
Names used: caspase-4 (cf 3.4.22.64)

Koehn, S.; Trueck, M.; Poehlmann, T.G.; Schleussner, E.; Markert, U.R.; Seyfarth, L. Assessment of caspase-4 released free AFC by RP-HPLC and fluorescence detection (2008), J. Chromatogr. B, 874, 111-114.
Organisms: Homo sapiens
Substrates and products: Ac-Leu-Glu-Val-Asp-7-amido-4-trifluoro methylcoumarin + H2O -> 7-amino-4-trifluoromethylcoumarin + Ac-Leu-Glu-Val-Asp (10 microM, 2 h, 37°C, reaction stopped with HCl)
Activators (+): hepatocyte growth factor; interleukin 6; Leukemia inhibitory factor
Source tissue: choriocarcinoma cell; JEG-3 cell
Temperature optimum: 37 °C (2 h incubation time)
Names used: caspase-4

Kajiwara, Y.; Akram, A.; Katsel, P.; Haroutunian, V.; Schmeidler, J.; Beecham, G.; Haines, J.L.; Pericak-Vance, M.A.; Buxbaum, J.D. FE65 binds Teashirt, inhibiting expression of the primate-specific caspase-4 (2009), PLoS ONE, 4, e5071.
Organisms: Homo sapiens, no activity in Mus musculus
Activators (+): increase of caspase-4 expression by reduced expression of Teashirt3 [Homo sapiens]
Inhibitors (-): downregulation of caspase-4 expression in cells expressiong FE65 and Teashirt3 [Homo sapiens]
Source tissue: H4 neuroglioma cell [Homo sapiens]
Names used: CASP4 [Homo sapiens]; caspase-4 [Homo sapiens]

Sollberger, G.; Strittmatter, G.E.; Kistowska, M.; French, L.E.; Beer, H.D. Caspase-4 is required for activation of inflammasomes (2012), J. Immunol., 188, 1992-2000.
Organisms: Homo sapiens
Natural substrates and products: caspase-4 physically interacts with its central molecule caspase-1; procaspase-1 + H2O -> caspase-1 + ? (caspase-4 processes caspase-1 and enhances secretion of IL-1beta in transfected COS-1 cells)
Substrates and products: procaspase-1 + H2O -> caspase-1 + ?
Inhibitors (-): Z-LEVD-fluoromethylketone (caspase-4, -5, and -1 inhibitor)
Function: evolution (caspase-4 is a member of the caspase family); malfunction (overexpression of wild-type caspase-4 results in cytotoxicity, reflected by slightly enhanced amounts of beta-actin in the supernatant); physiological function (caspase-4 is involved in endoplasmic reticulum stress-induced apoptosis and is required for activation of inflammasomes. Caspase-4 expression is required for UVB-induced activation of proIL-1beta and for unconventional protein secretion by skin-derived keratinocytes, requiring expression of the nucleotide-binding domain leucine-rich repeat containing, Pyrin domain containing-3 inflammasome. Caspase-4 supports activation of caspase-1 and proIL-1beta processing in COS-1 cells)
Expression: up-regulated (caspase-4 protein expression is strongly induced in the lesional stratum corneum of patients suffering from psoriasis, a common chronic inflammatory disease)
Source tissue: keratinocyte (skin-derived)
Variants: knockdown expression of caspase-4 with siRNA in keratinocytes, overexpression of active caspase-4 rescues UVB-induced secretion of IL-1b by caspase-4 knockdown keratinocytes
Cloning: expression of wild-type, native caspase-4, of C-terminal Myc-tagged wild-type vcaspase-4, and of caspase-4 mutant C285A in COS-1 cells, co-expression with caspase-1
Application: medicine (caspase-4 represents a target for the treatment of (auto)inflammatory diseases)

Yamamuro, A.; Kishino, T.; Ohshima, Y.; Yoshioka, Y.; Kimura, T.; Kasai, A.; Maeda, S. Caspase-4 directly activates caspase-9 in endoplasmic reticulum stress-induced apoptosis in SH-SY5Y cells (2011), J. Pharmacol. Sci., 115, 239-243.
Organisms: Homo sapiens
Natural substrates and products: procaspase-9 + H2O -> caspase-9 + ?
Substrates and products: procaspase-9 + H2O -> caspase-9 + ? (human recombinant active caspase-4 cleaves wild-type and D330A mutant caspase-9 at residue D315, but not the D315A mutant)
Activators (+): tunicamycin (activates caspase-4. Activation of caspase-4 preceeds that of caspase-9)
Inhibitors (-): LEVD-CHO (a caspase-4 inhibitor, suppresses both the apoptosis and caspase-9 activation)
Function: evolution (caspase-4 is a member of the caspase-1 family); physiological function (caspase-4 directly activates caspase-9 in endoplasmic reticulum stress-induced apoptosis in SH-SY5Y cells, interaction between caspase-4 and caspase-9 in endoplasmic reticulum stress-induced apoptosis, overview)
Expression: up-regulated (tunicamycin and thapsigargin induce caspase-4 mRNA expression and protein activation)
Localisation: endoplasmic reticulum
Source tissue: neuron; SH-SY5Y cell
Post-translational modification: proteolytic modification (tunicamycin and thapsigargin induce caspase-4 mRNA expression and protein activation, cleavage of caspase-4 is not affected by overexpression of Bcl-2)

Valentin-Acevedo, A.; Sinquett, F.L.; Covey, L.R. c-Rel deficiency increases caspase-4 expression and leads to ER stress and necrosis in EBV-transformed cells (2011), PLoS ONE, 6, e25467.
Organisms: Homo sapiens
Function: evolution (caspase-4 is a member of the caspase family and a member of the interleukin-1beta coverting enzyme subfamily); elevated caspase activity in Pt1 cells is an outcome of increased caspase-4 activation; physiological function (caspase-4 is a member of the inflammatory family of caspases involved in the regulation of the endoplasmic reticulum stress response, autophagy and cell survival. Cell death is occurring through a caspase-independent mechanism)
Expression: down-regulated (c-Rel is a negative regulator of caspase-4, e.g. in EBV lymphoblastoid cells); c-Rel as well as other endoplasmic reticulum stress genes directly modulate expression of caspase-4; up-regulated (apoptosis-independent cell death is accompanied by increased expression of the inflammatory marker, caspase-4. Caspase-4 is upregulated in Pt1 cells and induced by interferons)
Localisation: endoplasmic reticulum
Source tissue: B-lymphocyte (primary, activated); lymphoblastoid cell line (caspase-4 is upregulated in lymphoblastoid cells)
Post-translational modification: proteolytic modification (procaspase-4 is activated to mature caspase-4)

Kobayashi, T.; Ogawa, M.; Sanada, T.; Mimuro, H.; Kim, M.; Ashida, H.; Akakura, R.; Yoshida, M.; Kawalec, M.; Reichhart, J.M.; Mizushima, T.; Sasakawa, C. The Shigella OspC3 effector inhibits caspase-4, antagonizes inflammatory cell death, and promotes epithelial infection (2013), Cell Host Microbe, 13, 570-583.
Organisms: Cavia porcellus, Homo sapiens
Natural substrates and products: LEVD-7-amido-4-trifluoromethylcoumarin + H2O -> LEVD + 7-amino-4-trifluoromethylcoumarin [Cavia porcellus, Homo sapiens]
Inhibitors (-): OspC3 (the effector molecule of Shigella flexneri interacts with the caspase-4-p19 subunit and inhibits its activation by preventing caspase-4-p19 and caspase-4-p10 heterodimerization by depositing the conserved OspC3 X1-Y-X2-D-X3 motif at the putative catalytic pocket of caspase-4) [Cavia porcellus, Homo sapiens]; Z-VAD [Cavia porcellus, Homo sapiens]
Function: physiological function (acute inflammatory cell death in the intestinal tract is mediated by caspase-4) [Cavia porcellus, Homo sapiens]
Source tissue: HaCaT cell [Homo sapiens]; HT-29 cell [Homo sapiens]
Names used: CASP4 [Cavia porcellus, Homo sapiens]

Grimstad, O.; Husebye, H.; Espevik, T. TLR3 mediates release of IL-1beta and cell death in keratinocytes in a caspase-4 dependent manner (2013), J. Dermatol. Sci., 72, 45-53.
Organisms: Homo sapiens
Natural substrates and products: procaspase-1 + H2O -> caspase-1 + ?
Inhibitors (-): N-acetyl-LEVD-CHO
Function: physiological function (caspase-4 is required for maturation of pro-interleukin-1beta through activation of caspase-1 in keratinocytes)
Expression: up-regulated (mRNA expression of the pro-form of caspase-4 is up-regulated 2fold after poly-I:C stimulation)
Source tissue: keratinocyte

Kajiwara, Y.; Schiff, T.; Voloudakis, G.; Gama Sosa, M.A.; Elder, G.; Bozdagi, O.; Buxbaum, J.D. A critical role for human caspase-4 in endotoxin sensitivity (2014), J. Immunol., 193, 335-343.
Organisms: Homo sapiens
Natural substrates and products: procaspase-1 + H2O -> caspase-1 + ?
Function: physiological function (caspase-4 is involved in endotoxin sensitivity. Caspase-4 can support activation of caspase-1 and secretion of interleukin-1beta and interleukin-18 in response to priming signals (LPS or Pam3CSK4) alone, without the need for second signals to stimulate the assembly of the inflammasome)
Source tissue: monocyte-derived macrophage
Cloning: expressed in Mus musculus
Application: medicine (regulation of the expression, activation, or activity of caspase-4 represents targets for systemic inflammatory response syndrome, sepsis, septic shock, and related disorders)
Names used: CASP4

Yang, H.J.; Wang, M.; Wang, L.; Cheng, B.F.; Lin, X.Y.; Feng, Z.W. NF-kappaB regulates caspase-4 expression and sensitizes neuroblastoma cells to Fas-induced apoptosis (2015), PLoS ONE, 10, e0117953.
Organisms: Homo sapiens
Function: malfunction (when caspase-4 activity is blocked by the dominant negative form of nuclear factor-kappaB, Fas-induced cell death is substantially reduced); physiological function (caspase-4 activity is required for Fas-induced cell apoptosis)
Expression: down-regulated (the dominant negative form of IkappaBalpha suppresses the expression of caspase-4); up-regulated (enhancement of nuclear factor-kappaB activity by p65 (RelA) overexpression increases the expression of caspase-4 at both mRNA and protein levels)
Source tissue: SH-EP1 cell
Subunits: x * 35000, active enzyme, SDS-PAGE
Molecular weight: 35000 Da (x * 35000, active enzyme, SDS-PAGE)
Cloning: expressed in Escherichia coli BL21(DE3) cells
Names used: Cas4

Lagrange, B.; Benaoudia, S.; Wallet, P.; Magnotti, F.; Provost, A.; Michal, F.; Martin, A.; Di Lorenzo, F.; Py, B.F.; Molinaro, A.; Henry, T. Human caspase-4 detects tetra-acylated LPS and cytosolic Francisella and functions differently from murine caspase-11 (2018), Nat. Commun., 9, 242 .
Organisms: Homo sapiens
Protein: CASP4 (P49662)
Function: physiological function (caspase-4 drives inflammasome responses to Francisella novicida infection in human macrophages. Caspase-4 triggers Francisella novicida-mediated, gasdermin D dependent pyroptosis and activates the NLRP3 inflammasome)
Source tissue: macrophage

An, J.; Kim, S.H.; Hwang, D.; Lee, K.E.; Kim, M.J.; Yang, E.G.; Kim, S.Y.; Chung, H.S. Caspase-4 disaggregates lipopolysaccharide micelles via LPS-CARD interaction (2019), Sci. Rep., 9, 826 .
Organisms: Homo sapiens
Protein: CASP4 (P49662)
Function: physiological function (caspase-4 is a receptor for intracellular LPS, and induces non-canonical inflammasome formation and pyroptosis. Caspase-4 disaggregates lipopolysaccharide micelles via LPS-CARD interaction)
Cloning: expression in Escherichia coli
Purification: since caspase-4 (C258A) purified from an Escherichia coli host forms aggregates, monomeric proteins including full-length caspase-4, caspase-4 (C258A), and the CARD domain of caspase-4 are purified from the insect cell system